ModelSEED biochemistry: compounds

dinor-OPDA (cpd37874): formula C16H23O3, charge -1; SMILES CC/C=C\C[C@@H]1C(=O)C=C[C@@H]1CCCCCC(=O)[O-]; InChIKey SZVNKXCDJUBPQO-DWMAKUKJSA-M; synonyms (S,S,Z)-dinor-12-oxo PDA; (S,S,Z)-dinor-12-oxo-phytodienoate; (S,S,Z)-dinor-12-oxo-phytodienoic acid; (S,S,Z)-dinor-OPDA; 4-oxo-5S-(2Z)-2-penten-1-yl-2-cyclopentene-1S-hexanoate; 4-oxo-5S-(2Z)-2-penten-1-yl-2-cyclopentene-1S-hexanoic acid; 6-{(1S,5S)-4-oxo-5-[(2Z)-pent-2-en-1-yl]cyclopent-2-en-1-yl}hexanoate; dinor-12-oxo PDA; MetaCyc CPD-24828; ChEBI 138432; reaction: ATP + CoA + dinor-OPDA <=> PPi + AMP + dinor-OPDA-CoA (rxn53797)
dinor-OPDA-CoA (cpd37875): formula C37H54N7O18P3S, charge -4; SMILES CC/C=C\C[C@@H]1C(=O)C=C[C@@H]1CCCCCC(=O)SCCNC(=O)CCNC(=O)[C@H](O)C(C)(C)COP(=O)([O-])OP(=O)([O-])OC[C@H]1O[C@@H](n2cnc3c(N)ncnc32)[C@H](O)[C@@H]1OP(=O)([O-])[O-]; InChIKey JGHNLAZCRGYSEE-WZGLBKMISA-J; synonyms dinor-OPDA-CoA(4-); dnOPDA-CoA(4-); ChEBI 138433; reaction: ATP + CoA + dinor-OPDA <=> PPi + AMP + dinor-OPDA-CoA (rxn53797)
(3S)-hydroxytetradecanoate (cpd37876): formula C14H27O3, charge -1; SMILES CCCCCCCCCCC[C@H](O)CC(=O)[O-]; InChIKey ATRNZOYKSNPPBF-ZDUSSCGKSA-M; synonyms (3S)-3-hydroxymyristate; (3S)-3-hydroxytetradecanoate; (S)-3-hydroxymyristate; (S)-beta-hydroxymyristate; L-beta-hydroxymyristate; ChEBI 138437; reaction: H2O + (S)-3-Hydroxytetradecanoyl-CoA => CoA + H+ + (3S)-hydroxytetradecanoate (rxn53801)
O(3)-(beta-D-GlcA-(1->3)-beta-D-GalNAc-(1->4)-beta-D-GlcA-(1->3)-beta-D-Gal-(1->3)-beta-D-Gal-(1->4)-beta-D-Xyl)-L-serine residue (cpd37877): formula C40H61N2O33R2, charge -1; SMILES *[NH2+][C@@H](CO[C@@H]1OC[C@@H](O[C@@H]2O[C@H](CO)[C@H](O)[C@H](O[C@@H]3O[C@H](CO)[C@H](O)[C@H](O[C@@H]4O[C@H](C(=O)[O-])[C@@H](O[C@@H]5O[C@H](CO)[C@@H](O)[C@H](O[C@@H]6O[C@H](C(=O)[O-])[C@@H](O)[C@H](O)[C@H]6O)[C@H]5NC(C)=O)[C@H](O)[C@H]4O)[C@H]3O)[C@H]2O)[C@H](O)[C@H]1O)C(*)=O; ChEBI 138442
O(3)-(beta-D-GalNAc-(1->4)-beta-D-GlcA-(1->3)-beta-D-GalNAc-(1->4)-beta-D-GlcA-(1->3)-beta-D-Gal-(1->3)-beta-D-Gal-(1->4)-beta-D-Xyl)-L-serine residue (cpd37878): formula C48H74N3O38R2, charge -1; SMILES *[NH2+][C@@H](CO[C@@H]1OC[C@@H](O[C@@H]2O[C@H](CO)[C@H](O)[C@H](O[C@@H]3O[C@H](CO)[C@H](O)[C@H](O[C@@H]4O[C@H](C(=O)[O-])[C@@H](O[C@@H]5O[C@H](CO)[C@@H](O)[C@H](O[C@@H]6O[C@H](C(=O)[O-])[C@@H](O[C@@H]7O[C@H](CO)[C@@H](O)[C@H](O)[C@H]7NC(C)=O)[C@H](O)[C@H]6O)[C@H]5NC(C)=O)[C@H](O)[C@H]4O)[C@H]3O)[C@H]2O)[C@H](O)[C@H]1O)C(*)=O; ChEBI 138443
(3R)-3-hydroxy-2,3-dihydrotabersonine (cpd37879): formula C21H27N2O3, charge 1; SMILES CC[C@]12C=CC[NH+]3CC[C@@]4(c5ccccc5N[C@H]4[C@@](O)(C(=O)OC)C1)[C@@H]32; InChIKey GITWMSHGVHCOTC-GZSKETOLSA-O; synonyms (2beta,3beta,5alpha,9beta,12beta,19alpha)-3-hydroxy-3-(methoxycarbonyl)-6,7-didehydroaspidospermidin-9-ium; methyl 3beta-hydroxy-6,7-didehydro-2beta,5alpha,12beta,19alpha-aspidospermidin-9-inium-3alpha-carboxylate; ChEBI 138461; reaction: Sulfur-Acceptors + (3R)-3-hydroxy-2,3-dihydrotabersonine <=> 2 H+ + Donor-H2 + (3R)-3-hydroxy-1,2-didehydro-2,3-dihydrotabersonine (rxn53884)
(3E,5Z)-dodecadienoyl-CoA (cpd37885): formula C33H50N7O17P3S, charge -4; SMILES CCCCCC/C=C\C=C\CC(=O)SCCNC(=O)CCNC(=O)[C@H](O)C(C)(C)COP(=O)([O-])OP(=O)([O-])OC[C@H]1O[C@@H](n2cnc3c(N)ncnc32)[C@H](O)[C@@H]1OP(=O)([O-])[O-]; InChIKey ARQUZFJQPYWSSL-IAMYAYMBSA-J; ChEBI 138558; reaction: H2O + (3E,5Z)-dodecadienoyl-CoA => CoA + H+ + (3E,5Z)-dodecadienoate (rxn53814)
(3E,5Z)-dodecadienoate (cpd37886): formula C12H19O2, charge -1; SMILES CCCCCC/C=C\C=C\CC(=O)[O-]; InChIKey HXIKQPSPGQKVNW-UQGDGPGGSA-M; synonyms (3E,5Z)-dodeca-3,5-dienoate; ChEBI 138569; reaction: H2O + (3E,5Z)-dodecadienoyl-CoA => CoA + H+ + (3E,5Z)-dodecadienoate (rxn53814)
(3R)-3-hydroxypentanoate (cpd37887): formula C5H9O3, charge -1; SMILES CC[C@@H](O)CC(=O)[O-]; InChIKey REKYPYSUBKSCAT-SCSAIBSYSA-M; synonyms (3R)-3-hydroxyvalerate; (3R)-hydroxyvalerate; (R)-3-hydroxyvalerate; ChEBI 138588; reaction: H2O + (R)-3-hydroxyvaleryl-CoA => CoA + H+ + (3R)-3-hydroxypentanoate (rxn53821)
(24Z)-ethylidenelanosterol (cpd37888): formula C32H54O, charge 0; SMILES C/C=C(/CC[C@@H](C)[C@H]1CC[C@@]2(C)C3=C(CC[C@]12C)[C@@]1(C)CC[C@H](O)C(C)(C)[C@@H]1CC3)C(C)C; InChIKey XCGCVXQNARNGON-RNBJSANHSA-N; synonyms (24Z)-24-ethylidenelanost-8-en-3beta-ol; (3beta,24Z)-24-ethylidenelanost-8-en-3-ol; (Z)-24-ethylidenelanosterol; ChEBI 138589; reaction: S-Adenosyl-L-methionine + eburicol <=> S-Adenosyl-homocysteine + H+ + (24Z)-ethylidenelanosterol (rxn53822)
O-phosphocholine-L-serine residue (cpd37889): formula C8H18N2O5PR2, charge 1; SMILES *[NH2+][C@@H](COP(=O)([O-])OCC[N+](C)(C)C)C(*)=O; ChEBI 138595
(3S)-3-hydroxypentanoate (cpd37893): formula C5H9O3, charge -1; SMILES CC[C@H](O)CC(=O)[O-]; InChIKey REKYPYSUBKSCAT-BYPYZUCNSA-M; synonyms (3S)-hydroxyvalerate; (S)-3-hydroxyvalerate; ChEBI 138608; reaction: H2O + (3S)-3-hydroxypentanoyl-CoA => CoA + H+ + (3S)-3-hydroxypentanoate (rxn53823)
O-[S-(2E)-5-methylhexenoylpantetheine-4'-phosphoryl]serine residue (cpd37894): formula C21H36N3O9PR2S, charge 0; SMILES *[NH2+][C@@H](COP(=O)([O-])OCC(C)(C)[C@@H](O)C(=O)NCCC(=O)NCCSC(=O)/C=C/CC(C)C)C(*)=O; synonyms O-[S-(2E)-5-methylhexenoylpantetheine-4'-phosphoryl]serine(1-) residue; ChEBI 138610
O-[S-5-methylhexanoylpantetheine-4'-phosphoryl]serine residue (cpd37895): formula C21H38N3O9PR2S, charge 0; SMILES *[NH2+][C@@H](COP(=O)([O-])OCC(C)(C)[C@@H](O)C(=O)NCCC(=O)NCCSC(=O)CCCC(C)C)C(*)=O; synonyms O-[S-5-methylhexanoylpantetheine-4'-phosphoryl]serine(1-) residue; ChEBI 138611
L-isoleucine-12-hydroxyjasmonate (cpd37896): formula C18H28NO5, charge -1; SMILES CC[C@H](C)[C@H](NC(=O)C[C@H]1CCC(=O)C1C/C=C\CCO)C(=O)[O-]; InChIKey TXHIPUZLOILIIU-MJYWSMEFSA-M; synonyms (2S,3S)-2-(2-{(1R)-2-[(2Z)-5-hydroxypent-2-en-1-yl]-3-oxocyclopentyl}acetamido)-3-methylpentanoate; (3R)-12-hydroxyjasmonoyl-L-isoleucinate(1-); ChEBI 138626; reaction: NADPH + O2 + H+ + a jasmonyl-L-isoleucinate => H2O + NADP + L-isoleucine-12-hydroxyjasmonate (rxn53837)
a jasmonyl-L-isoleucinate (cpd37897): formula C18H28NO4, charge -1; SMILES CC/C=C\CC1C(=O)CC[C@@H]1CC(=O)N[C@H](C(=O)[O-])[C@@H](C)CC; InChIKey IBZYPBGPOGJMBF-LVJZJYDISA-M; synonyms (2S,3S)-3-methyl-2-(2-{(1R)-3-oxo-2-[(2Z)-pent-2-en-1-yl]cyclopentyl}acetamido)pentanoate; (3R)-jasmonoyl-L-isoleucinate; ChEBI 138627; reaction: NADPH + O2 + H+ + a jasmonyl-L-isoleucinate => H2O + NADP + L-isoleucine-12-hydroxyjasmonate (rxn53837)
2-hydroxybutanoyl-CoA (cpd37898): formula C25H38N7O18P3S, charge -4; SMILES CCC(O)C(=O)SCCNC(=O)CCNC(=O)[C@H](O)C(C)(C)COP(=O)([O-])OP(=O)([O-])OC[C@H]1O[C@@H](n2cnc3c(N)ncnc32)[C@H](O)[C@@H]1OP(=O)([O-])[O-]; InChIKey AIYBLGFBHQLGMH-MIZDRFBCSA-J; synonyms 2-hydroxybutyryl-CoA(4-); ChEBI 138628; reaction: O2 + 2-Oxoglutarate + Butyryl-CoA => CO2 + Succinate + 2-hydroxybutanoyl-CoA (rxn53840)
2-hydroxyhexanoyl-CoA (cpd37899): formula C27H42N7O18P3S, charge -4; SMILES CCCCC(O)C(=O)SCCNC(=O)CCNC(=O)[C@H](O)C(C)(C)COP(=O)([O-])OP(=O)([O-])OC[C@H]1O[C@@H](n2cnc3c(N)ncnc32)[C@H](O)[C@@H]1OP(=O)([O-])[O-]; InChIKey FWPHMBHGUDAPRV-XGGCCDIMSA-J; synonyms 2-hydroxycaproyl-CoA(4-); ChEBI 138630; reaction: O2 + 2-Oxoglutarate + Hexanoyl-CoA => CO2 + Succinate + 2-hydroxyhexanoyl-CoA (rxn53839)
2-hydroxy-3-methylundecanoyl-CoA (cpd37900): formula C33H54N7O18P3S, charge -4; SMILES CCCCCCCCC(C)C(O)C(=O)SCCNC(=O)CCNC(=O)[C@H](O)C(C)(C)COP(=O)([O-])OP(=O)([O-])OC[C@H]1O[C@@H](n2cnc3c(N)ncnc32)[C@H](O)[C@@H]1OP(=O)([O-])[O-]; InChIKey AJXYXFQWXBHSBR-GISZRNOTSA-J; synonyms 2-hydroxy-3-methylundecanoyl-coenzyme A(4-); ChEBI 138632; reaction: O2 + 2-Oxoglutarate + 3-methylundecanoyl-CoA => CO2 + Succinate + 2-hydroxy-3-methylundecanoyl-CoA (rxn53842)
2-hydroxy-3-methylnonanoyl-CoA (cpd37901): formula C31H50N7O18P3S, charge -4; SMILES CCCCCCC(C)C(O)C(=O)SCCNC(=O)CCNC(=O)[C@H](O)C(C)(C)COP(=O)([O-])OP(=O)([O-])OC[C@H]1O[C@@H](n2cnc3c(N)ncnc32)[C@H](O)[C@@H]1OP(=O)([O-])[O-]; InChIKey VKJHFPCCYROAEH-KMIJOLQASA-J; synonyms 2-hydroxy-3-methylnonanoyl-coenzyme A(4-); ChEBI 138633; reaction: O2 + 2-Oxoglutarate + 3-methylnonanoyl-CoA => CO2 + Succinate + 2-hydroxy-3-methylnonanoyl-CoA (rxn53841)
3-methylnonanoyl-CoA (cpd37902): formula C31H50N7O17P3S, charge -4; SMILES CCCCCCC(C)CC(=O)SCCNC(=O)CCNC(=O)[C@H](O)C(C)(C)COP(=O)([O-])OP(=O)([O-])OC[C@H]1O[C@@H](n2cnc3c(N)ncnc32)[C@H](O)[C@@H]1OP(=O)([O-])[O-]; InChIKey KWEZYLNBQQYXLW-OUDFDEKCSA-J; synonyms 3-methylnonanoyl-coenzyme A(4-); ChEBI 138634; reaction: O2 + 2-Oxoglutarate + 3-methylnonanoyl-CoA => CO2 + Succinate + 2-hydroxy-3-methylnonanoyl-CoA (rxn53841)
2-hydroxy-3-methyldodecanoyl-CoA (cpd37903): formula C34H56N7O18P3S, charge -4; SMILES CCCCCCCCCC(C)C(O)C(=O)SCCNC(=O)CCNC(=O)[C@H](O)C(C)(C)COP(=O)([O-])OP(=O)([O-])OC[C@H]1O[C@@H](n2cnc3c(N)ncnc32)[C@H](O)[C@@H]1OP(=O)([O-])[O-]; InChIKey QVMHSWYPRSCCHY-ZVRLPPNOSA-J; synonyms 2-hydroxy-3-methyldodecanoyl-coenzyme A(4-); 2-hydroxy-3-methyllauroyl-CoA(4-); 2-hydroxy-3-methyllauroyl-coenzyme A(4-); ChEBI 138636; reaction: O2 + 2-Oxoglutarate + 3-methyldodecanoyl-CoA => CO2 + Succinate + 2-hydroxy-3-methyldodecanoyl-CoA (rxn53844)
3-methyldodecanoyl-CoA (cpd37904): formula C34H56N7O17P3S, charge -4; SMILES CCCCCCCCCC(C)CC(=O)SCCNC(=O)CCNC(=O)[C@H](O)C(C)(C)COP(=O)([O-])OP(=O)([O-])OC[C@H]1O[C@@H](n2cnc3c(N)ncnc32)[C@H](O)[C@@H]1OP(=O)([O-])[O-]; InChIKey IHISIHLMYMTWKU-UZDIFWIKSA-J; synonyms 3-methyldodecanoyl-coenzyme A(4-); 3-methyllauroyl-CoA(4-); 3-methyllauroyl-coenzyme A(4-); ChEBI 138637; reaction: O2 + 2-Oxoglutarate + 3-methyldodecanoyl-CoA => CO2 + Succinate + 2-hydroxy-3-methyldodecanoyl-CoA (rxn53844)
1-octadecanoyl-2-(9Z-octadecenoyl)-sn-glycero-3-phospho-(N-hexadecanoyl)-serine (cpd37906): formula C58H108NO11P, charge -2; SMILES CCCCCCCC/C=C\CCCCCCCC(=O)O[C@H](COC(=O)CCCCCCCCCCCCCCCCC)COP(=O)([O-])OC[C@H](NC(=O)CCCCCCCCCCCCCCC)C(=O)[O-]; InChIKey DMBATYOPPCIICJ-YWPJBLNKSA-L; synonyms (2S,8R)-2-(hexadecanoylamino)-8-{[(9Z)-octadec-9-enoyl]oxy}-5-oxido-5,11-dioxo-4,6,10-trioxa-5lambda(5)-phosphaoctacosan-1-oate; 1-octadecanoyl-2-(9Z-octadecenoyl)-sn-glycero-3-phospho-(N-hexadecanoyl)-serine(2-); 1-stearoyl-2-oleoyl-sn-glycero-3-phospho-(N-palmitoyl)-serine(2-); N-hexadecanoyl-O-(1-octadecanoyl-2-oleoyl-sn-glycero-3-phospho)serine(2-); N-palmitoyl-O-(1-stearoyl-2-oleoyl-sn-glycero-3-phospho)-L-serine(2-); N-palmitoyl-O-(1-stearoyl-2-oleoyl-sn-glycero-3-phospho)serine(2-); ChEBI 138661; reaction: H2O + 1-octadecanoyl-2-(9Z-octadecenoyl)-sn-glycero-3-phospho-(N-hexadecanoyl)-serine => H+ + Oleate + 1-octadecanoyl-2-hydroxy-sn-glycero-3-phospho-(N-hexadecanoyl)-serine (rxn53851)
1-octadecanoyl-2-hydroxy-sn-glycero-3-phospho-(N-hexadecanoyl)-serine (cpd37907): formula C40H76NO10P, charge -2; SMILES CCCCCCCCCCCCCCCCCC(=O)OC[C@@H](O)COP(=O)([O-])OC[C@H](NC(=O)CCCCCCCCCCCCCCC)C(=O)[O-]; InChIKey ADVRBBXWUTVFNX-AARKOHAPSA-L; synonyms (2S,8R)-2-(hexadecanoylamino)-8-hydroxy-5-oxido-5,11-dioxo-4,6,10-trioxa-5lambda(5)-phosphaoctacosan-1-oate; 1-octadecanoyl-2-hydroxy-sn-glycero-3-phospho-(N-hexadecanoyl)-serine(2-); 1-octadecanoyl-lysophosphatidylserine-(N-hexadecanoyl)(2-); 1-stearoyl-sn-glycero-3-phospho-(N-palmitoyl)-serine(2-); N-hexadecanoyl-O-(1-octadecanoyl-sn-glycero-3-phospho)serine(2-); N-palmitoyl-O-(1-stearoyl-sn-glycero-3-phospho)-L-serine(2-); N-palmitoyl-O-(1-stearoyl-sn-glycero-3-phospho)serine(2-); ChEBI 138662; reaction: H2O + 1-octadecanoyl-2-(9Z-octadecenoyl)-sn-glycero-3-phospho-(N-hexadecanoyl)-serine => H+ + Oleate + 1-octadecanoyl-2-hydroxy-sn-glycero-3-phospho-(N-hexadecanoyl)-serine (rxn53851)
11-cis-retinyl tetradecanoate (cpd37910): formula C34H56O2, charge 0; SMILES CCCCCCCCCCCCCC(=O)OC/C=C(C)/C=C\C=C(C)\C=C\C1=C(C)CCCC1(C)C; InChIKey WIYYXLSPNGTKOH-IIFYKUDISA-N; synonyms (11cis)-O(15)-tetradecanoylretinol; (2E,4Z,6E,8E)-3,7-dimethyl-9-(2,6,6-trimethylcyclohex-1-en-1-yl)nona-2,4,6,8-tetraen-1-yl tetradecanoate; 11-cis-retinyl myristate; ChEBI 138676; reaction: 11-cis-Retinol + Myristoyl-CoA <=> CoA + 11-cis-retinyl tetradecanoate (rxn53859)